Operon: mcrBC
Species: Escherichia coli K-12 MG1655
Database: RegulonDB 14.5
Location: 4576912-4579337, reverse strand
Promoter sequences: the transcription start is the capital letter

Genes in order:
1. mcrB (b4346): Type IV methyl-directed restriction enzyme EcoKMcrB subunit|mcrB-S
2. mcrC (b4345): Type IV methyl-directed restriction enzyme EcoKMcrBC subunit

Transcription units:
- mcrB, mcrC. Strong evidence, PMID 1316864.
